2-oxothiazolidine-4-carboxylic acid
Homo sapiens, Comparative Toxicogenomics Database, MeSH C029536

2-oxothiazolidine-4-carboxylic acid results in decreased activity of protein:
- MGMT (PMID 16950796)

2-oxothiazolidine-4-carboxylic acid results in increased expression of mRNA:
- MGMT (PMID 16950796)

Interactions in context:
- 2-oxothiazolidine-4-carboxylic acid results in increased expression of and results in increased activity of GSTP1 protein (PMID 16950796)
- 2-oxothiazolidine-4-carboxylic acid results in increased expression of and results in increased activity of MGMT protein (PMID 16950796)

Effects on cell and tissue processes:
- 2-oxothiazolidine-4-carboxylic acid inhibits the reaction [Nicotine results in increased cell death], in Periodontal Ligament, Fibroblasts, Cells, Cultured (PMID 12200972)
